Curated chemical-gene interactions, Comparative Toxicogenomics Database
Organism: unidentified dogfish

Interactions in context:
- [Norepinephrine co-treated with NPY protein] results in increased abundance of the compound (PMID 7742479)

Compound: Inositol 1,4,5-Trisphosphate (MeSH D015544)
